superpathway of aerobic toluene degradation

Organisms with evidence: Pseudomonas putida, Antirrhinum majus, Arabidopsis thaliana, Paenibacillus sp. JJ-1b, Comamonas testosteroni CNB-1, Pseudomonas fluorescens, Pseudomonas sp. AP3, Pseudomonas putida F1, Burkholderia cepacia, Ralstonia pickettii, Escherichia coli str. K-12 substr. MG1655, Bordetella sp. 10d, Pseudomonas sp. CF600, Clostridium acetobutylicum ATCC 824, Salmonella enterica subsp. enterica serovar Typhimurium str. LT2, Chlamydomonas reinhardtii, Bilophila wadsworthia, Pseudomonas sp. Y2, Pseudomonas knackmussii, Ectopseudomonas mendocina, Pseudomonas sp. CBS3, Marinomonas mediterranea MMB-1, Hormoscilla spongeliae SP12, Hydrogenophaga intermedia
Source: MetaCyc
The source copy stores no step order; order and directions below are inferred from shared metabolites.

Reactions in order:
1. toluene + 2 reduced ferredoxin [iron-sulfur] cluster + oxygen + 2 H+ => benzyl alcohol + 2 oxidized ferredoxin [iron-sulfur] cluster + H2O (EC 1.14.15.26; TOLUENE-SIDE-CHAIN-MONOOXYGENASE-RXN)
   enzyme: toluene methyl-monooxygenase [Pseudomonas putida], encoded by ntnM (O52643)
   enzyme: toluene monooxygenase [Pseudomonas putida], encoded by xylM (P21395); located in membrane
2. benzyl alcohol + NAD+ <=> H+ + benzaldehyde + NADH (EC 1.1.1.90; BENZYL-ALC-DEHYDROGENASE-RXN)
   enzyme: benzyl alcohol dehydrogenase [Pseudomonas putida], encoded by xylB (P39849); cofactors: Zn2+; inhibited by N-ethylmaleimide, NADH (noncompetitive)
3. benzaldehyde + H2O + NAD+ <=> benzoate + NADH + 2 H+ (EC 1.2.1.28; BENZALDEHYDE-DEHYDROGENASE-NAD+-RXN)
   enzyme: benzaldehyde dehydrogenase, gene not recorded; inhibited by Cu2+
   enzyme: benzaldehyde dehydrogenase [Pseudomonas putida], encoded by ntnC (O52642), xylC (P43503)
   enzyme: benzaldehyde dehydrogenase, gene not recorded; inhibited by benzaldehyde
   enzyme: 4-hydroxybenzaldehyde dehydrogenase [Antirrhinum majus], encoded by BALDH
   enzyme: 4-hydroxybenzaldehyde dehydrogenase [Arabidopsis thaliana], encoded by AAO4
4. benzoate + NADH + H+ + oxygen => 3,5-cyclohexadiene-1,2-diol-1-carboxylate + NAD+ (EC 1.14.12.10; BENZOATE-12-DIOXYGENASE-RXN)
   enzyme: benzoate 1,2-dioxygenase [Pseudomonas putida], encoded by xylY (P23100) + xylX (P23099) + xylZ (P23101)
   enzyme: benzoate,NADH:oxygen oxidoreductase (1,2-hydroxylating), gene not recorded (protein benzoate 1,2-dioxygenase hydroxylase β subunit + benzoate 1,2-dioxygenase hydroxylase α subunit + benzoate 1,2-dioxygenase electron transfer subunit); cofactors: a [2Fe-2S] iron-sulfur cluster, FAD
   enzyme: benzoate,NADH:oxygen oxidoreductase (1,2-hydroxylating), encoded by benC, benA, benB
5. 3,5-cyclohexadiene-1,2-diol-1-carboxylate + NAD+ => catechol + CO2 + NADH (EC 1.3.1.25; 1.3.1.25-RXN)
   enzyme: 1,6-dihydroxycyclohexa-2,4-diene-1-carboxylate dehydrogenase [Pseudomonas putida], encoded by xylL (P23102)
   enzyme: 1,2-dihyroxy-3,5-cyclohexadiene-1-carboxylate dehydrogenase [Pseudomonas putida], encoded by xylL (P23102)
   enzyme: (1R,6S)-1,6-dihydroxycyclohexa-2,4-diene-1-carboxylate:NAD+ oxidoreductase (decarboxylating), encoded by benD (Q0KAB0)
6. catechol + oxygen => (2Z,4E)-2-hydroxy-6-oxohexa-2,4-dienoate + H+ (EC 1.13.11.2; CATECHOL-23-DIOXYGENASE-RXN)
   enzyme: catechol dioxygenase, gene not recorded
   enzyme: catechol 2,3-dioxygenase, gene not recorded
   enzyme: catechol 2,3-dioxygenase [Pseudomonas putida], encoded by xylE (P06622); cofactors: Fe2+
7. (2Z,4E)-2-hydroxy-6-oxohexa-2,4-dienoate + H2O + NAD+ => (2Z,4E)-2-hydroxyhexa-2,4-dienedioate + NADH + 2 H+ (EC 1.2.1.85; RXN-8527)
   enzyme: 2-hydroxymuconate 6-semialdehyde dehydrogenase, gene not recorded; inhibited by Zn2+, Hg2+, Cu2+, p-chloromercuribenzoate, N-ethylmaleimide, iodoacetate
   enzyme: 2-hydroxymuconate semialdehyde dehydrogenase [Pseudomonas putida], encoded by xylG (P23105)
   enzyme: 2-hydroxymuconate-6-semialdehyde dehydrogenase [Paenibacillus sp. JJ-1b], encoded by praB (C4TP02)
8. (2Z,4E)-2-hydroxyhexa-2,4-dienedioate <=> (3E)-2-oxohex-3-enedioate (EC 5.3.2.6; RXN-8529)
   enzyme: 4-oxalocrotonate tautomerase [Paenibacillus sp. JJ-1b], encoded by praC (C4TP07)
   enzyme: 2-hydroxymuconate tautomerase [Comamonas testosteroni], encoded by cnbG (Q38M36)
   enzyme: 2-hydroxymuconate tautomerase [Pseudomonas putida], encoded by xylH (Q01468)
   enzyme: 4-oxalocrotonate tautomerase, gene not recorded (protein 4-oxalocrotonate tautomerase subunit); inhibited by tiron, 2-oxopent-4-enoate, p-chloromercuribenzoate, iodoacetate, 2-oxovalerate, Zn2+, Mg2+, oxaloacetate, Ca2+, Mn2+, K+
9. (3E)-2-oxohex-3-enedioate + H+ => (2Z)-2-hydroxypenta-2,4-dienoate + CO2 (EC 4.1.1.77; 4.1.1.77-RXN)
   enzyme: 2-oxo-3-hexenedioate decarboxylase [Comamonas testosteroni], encoded by cnbF (Q38M37)
   enzyme: 2-oxo-3-hexenedioate decarboxylase [Pseudomonas putida], encoded by xylI (P49155)
   enzyme: 2-oxo-3-hexenedioate decarboxylase, gene not recorded; cofactors: Mg2+; inhibited by Fe2+, Mn2+, tiron, N-ethylmaleimide, iodoacetate, ferricyanide, p-chloromercuribenzoate, Co2+
   enzyme: 2-oxo-3-hexenedioate decarboxylase [Paenibacillus sp. JJ-1b], encoded by praD (C4TP06)
   enzyme: 2-oxo-3-hexenedioate decarboxylase [Pseudomonas fluorescens], encoded by nbaG (Q83V28)
   enzyme: 2-oxo-3-hexenedioate decarboxylase [Pseudomonas sp. AP3], encoded by amnE (Q9KWS3); cofactors: Mg2+, Mn2+; inhibited by Ag+, Fe2+, Fe3+, Cu2+
10. (2Z,4E)-2-hydroxy-6-oxohexa-2,4-dienoate + H2O => (2Z)-2-hydroxypenta-2,4-dienoate + formate + H+ (EC 3.7.1.9; 3.7.1.9-RXN)
   enzyme: 2-hydroxymuconic semialdehyde hydrolase [Pseudomonas putida], encoded by xylF (P23106)
   follows step 6
11. toluene + oxygen + NADH + H+ => (1S,2R)-3-methylcyclohexa-3,5-diene-1,2-diol + NAD+ (EC 1.14.12.11; TOLUENE-DIOXYGENASE-RXN)
   enzyme: toluene 1,2-dioxygenase [Pseudomonas putida], encoded by todA (Pput_2878) + todB (Pput_2879); cofactors: FAD; inhibited by p-chloromercuribenzoate
   enzyme: toluene 1,2-dioxygenase [Pseudomonas putida], encoded by todC1, todC2
12. NAD+ + (1S,2R)-3-methylcyclohexa-3,5-diene-1,2-diol => H+ + NADH + 3-methylcatechol (EC 1.3.1.19; TOLUENE-DIOL-DEHYDROGENASE-RXN)
   enzyme: cis-toluene dihydrodiol dehydrogenase [Pseudomonas putida], encoded by todD (Pput_2877)
13. H+ + toluene + oxygen + NADH => 2-methylphenol + H2O + NAD+ (EC 1.14.13.243; TOLUENE-2-MONOOXYGENASE-RXN)
   enzyme: toluene ortho-monooxygenase [Burkholderia cepacia], encoded by tomA4 (Q9ANX1) + tomA1 (Q9ANX4) + tomA3 (Q8VSV8) + tomA5 (Q9ANX0) + tomA2 (Q9ANX3); cofactors: FAD
14. H+ + 2-methylphenol + NADH + oxygen => 3-methylcatechol + NAD+ + H2O (EC 1.14.13.243; O-CRESOL-METHYLCATECHOL-RXN)
   enzyme: 2-methylphenol 6-monooxygenase [Burkholderia cepacia], encoded by tomA4 (Q9ANX1) + tomA1 (Q9ANX4) + tomA3 (Q8VSV8) + tomA5 (Q9ANX0) + tomA2 (Q9ANX3); cofactors: a [2Fe-2S] iron-sulfur cluster, FAD
15. 3-methylcatechol + oxygen => (2Z,4E)-2-hydroxy-6-oxohepta-2,4-dienoate + H+ (EC 1.13.11.2; CATECHOL-2-3-DIOXYGENASE-RXN)
   enzyme: catechol 2,3-dioxygenase [Ralstonia pickettii], encoded by tbuE (Q59220)
   enzyme: 3-methylcatechol 2,3-dioxygenase [Pseudomonas putida], encoded by todE (Pput_2876)
   enzyme: catechol 2,3-dioxygenase, gene not recorded
   enzyme: 3-methylcatechol 2,3-dioxygenase, gene not recorded
   enzyme: Methylcatechol 2,3-dioxygenase [Burkholderia cepacia], encoded by tomB
   follows step 12
16. (2Z,4E)-2-hydroxy-6-oxohepta-2,4-dienoate + H2O => (2Z)-2-hydroxypenta-2,4-dienoate + H+ + acetate (EC 3.7.1.25; 2-OH-6-OXOHEPTA-2-4-DIENOATE-HYDR-RXN)
   enzyme: 2-hydroxy-6-oxohepta-2,4-dienoate hydrolase, gene not recorded (protein 2-hydroxy-6-oxohepta-2,4-dienoate hydrolase subunit)
   enzyme: 2-hydroxy-6-oxohepta-2,4-dienoate hydrolase [Pseudomonas putida], encoded by todF (Pput_2882)
17. (2Z)-2-hydroxypenta-2,4-dienoate + H2O => (S)-4-hydroxy-2-oxopentanoate (EC 4.2.1.80; 2-OXOPENT-4-ENOATE-HYDRATASE-RXN)
   enzyme: 2-oxopent-4-enoate hydratase, gene not recorded
   enzyme: 2-oxopent-4-enoate hydratase [Pseudomonas putida], encoded by xylJ (P23107), cmtF, todG
   enzyme: 2-oxopent-4-enoate hydratase [Escherichia coli], encoded by mhpD (b0350); cofactors: Mn2+; inhibited by oxalate; located in cytosol
   enzyme: 2-oxopent-4-enoate hydratase [Comamonas testosteroni], encoded by cnbE (Q38M38)
   enzyme: 2-oxopent-4-enoate hydratase, gene not recorded; cofactors: Mg2+; inhibited by Hg2+
   enzyme: 2-oxopent-4-enoate hydratase [Bordetella sp. 10d], encoded by ahdF
   follows step 10, 9
18. (S)-4-hydroxy-2-oxopentanoate <=> acetaldehyde + pyruvate (EC 4.1.3.39; MHPELY-RXN)
   enzyme: 4-hydroxy-2-oxovalerate aldolase, gene not recorded
   enzyme: 4-hydroxy-2-oxovalerate aldolase [Pseudomonas putida], encoded by todH (Pput_2873), xylK (P51019), cmtG
   enzyme: 4-hydroxy-2-oxovalerate aldolase [Pseudomonas sp. CF600], encoded by dmpG (P51016); activated by Mn2+ (allosteric); inhibited by Zn2+ (allosteric), NADH
   enzyme: 4-hydroxy-2-oxovalerate aldolase [Escherichia coli], encoded by mhpE (b0352); located in cytosol
19. acetaldehyde + coenzyme A + NAD+ <=> acetyl-CoA + NADH + H+ (EC 1.2.1.10; ACETALD-DEHYDROG-RXN)
   enzyme: acylating aldehyde dehydrogenase [Pseudomonas putida], encoded by todI (Q51949)
   enzyme: acetaldehyde dehydrogenase [Clostridium acetobutylicum], encoded by adhE (CA_P0162)
   enzyme: acetaldehyde dehydrogenase [Escherichia coli], encoded by adhE (b1241); cofactors: Fe2+; activated by a thiol, 3-pyridinecarboxaldehyde adenine dinucleotide, NAD+; inhibited by AMP (competitive), guaiacol, ADP-D-ribose, benzaldehyde (competitive), AMP; located in cytosol
   enzyme: acetaldehyde dehydrogenase (acetylating) [Salmonella enterica], encoded by eutE (STM2463)
   enzyme: acetaldehyde dehydrogenase (acetylating) [Escherichia coli], encoded by mhpF (b0351); inhibited by acetaldehyde (competitive); located in cytosol
   enzyme: acetaldehyde dehydrogenase [Chlamydomonas reinhardtii], encoded by ADH1 (A8JI07); located in chloroplast
   enzyme: acetaldehyde dehydrogenase [Escherichia coli], encoded by eutE (b2455); located in cytosol
   enzyme: acetaldehyde dehydrogenase, gene not recorded
   enzyme: aldehyde dehydrogenase, gene not recorded
   enzyme: acetaldehyde dehydrogenase (acylating) [Pseudomonas sp. CF600], encoded by dmpF (Q52060)
   enzyme: acetaldehyde dehydrogenase (acetylating) [Bilophila wadsworthia], encoded by adhE (HMPREF0179_00640)
   enzyme: acetaldehyde dehydrogenase [Pseudomonas putida], encoded by cmtH
20. succinyl-CoA + acetyl-CoA <=> 3-oxoadipyl-CoA + coenzyme A (EC 2.3.1.174; RXN-3641)
   enzyme: β-ketoadipyl CoA thiolase, gene not recorded (protein β-ketoadipyl CoA thiolase subunit); inhibited by Cu2+, 5-chloro-4-oxopentanoate (uncompetitive), 2-chloro-3-oxoadipate (uncompetitive), 2-hydroxy-3-oxoadipate (uncompetitive), Zn2+, hydrogen cyanide
   enzyme: 3-oxoadipyl-CoA thiolase [Pseudomonas sp. Y2], encoded by paaJ (Q845J8)
   enzyme: β-ketoadipyl-CoA thiolase [Escherichia coli], encoded by paaJ (b1397); located in cytosol
   enzyme: succinyl-CoA:acetyl-CoA C-succinyltransferase [Pseudomonas putida], encoded by pcaF (Q51956)
   enzyme: beta-ketoadipyl-CoA thiolase [Pseudomonas knackmussii], encoded by pcaF
21. toluene + oxygen + NADH + H+ => 4-methylphenol + H2O + NAD+ (EC 1.14.13.236; TOLUENE-4-MONOOXYGENASE-RXN)
   enzyme: toluene 4-monooxygenase [Ralstonia pickettii], encoded by tbuU (Q51940) + tbuA2 (Q51943) + tbuA1 (Q51939) + tbuC (Q6QHB9) + tbuV (Q51942) + tbuB (Q6QHC2); cofactors: binuclear non-heme iron cluster
   enzyme: toluene 4-monooxygenase [Pseudomonas mendocina], encoded by tmoA (Q00456) + tmoB (Q00457) + tmoE (Q00460) + tmoD (Q00459) + tmoC (Q00458) + tmoF (Q03304); cofactors: binuclear non-heme iron cluster
22. 4-methylphenol + H2O + 2 oxidized azurin => 4-hydroxybenzyl alcohol + 2 reduced azurin + 2 H+ (RXN-16204)
   enzyme: 4-methylphenol methyl hydroxylase, gene not recorded (protein α subunit of 4-cresol dehydrogenase)
   enzyme: 4-methylphenol methylhydroxylase [Pseudomonas putida], encoded by pchF (P09788) + pchC (P09787); cofactors: FAD
23. 4-hydroxybenzyl alcohol + 2 oxidized azurin => 4-hydroxybenzaldehyde + 2 reduced azurin + 2 H+ (RXN-16205)
   enzyme: 4-hydroxybenzyl alcohol dehydrogenase [Pseudomonas putida], encoded by pchF (P09788) + pchC (P09787); cofactors: FAD
   enzyme: 4-hydroxybenzyl alcohol dehydrogenase, gene not recorded (protein α subunit of 4-cresol dehydrogenase)
24. 4-hydroxybenzaldehyde + NADP+ + H2O => 4-hydroxybenzoate + NADPH + 2 H+ (EC 1.2.1.96; HYDROXYBENZALDEHYDE-OXIDATION-NADP-RXN)
   enzyme: NADP+-4-hydroxybenzaldehyde dehydrogenase [Pseudomonas putida], encoded by mdlD (Q84DC3)
   enzyme: 4-hydroxybenzaldehyde dehydrogenase [Pseudomonas putida], encoded by pchA (Q59702)
25. 4-hydroxybenzoate + oxygen + NADPH + H+ => protocatechuate + H2O + NADP+ (EC 1.14.13.2; 4-HYDROXYBENZOATE-3-MONOOXYGENASE-RXN)
   enzyme: 4-hydroxybenzoate hydroxylase [Pseudomonas sp. CBS3], encoded by pobA (A5JTM8)
   enzyme: p-hydroxybenzoate hydroxylase [Pseudomonas putida], encoded by pobA (Q9R9T1); cofactors: FAD; inhibited by 4-fluorobenzoate (noncompetitive), 4-aminobenzoate (noncompetitive), protocatechuate (noncompetitive), salicylate (noncompetitive), iodoacetate, p-hydroxymercuribenzoate, 3-hydroxybenzoate (noncompetitive), benzoate (noncompetitive)
   enzyme: 4-hydroxybenzoate 3-monooxygenase [Marinomonas mediterranea MMB-1], encoded by pobA (F2JUE7)
   enzyme: 4-hydroxybenzoate 3-monooxygenase [Hormoscilla spongeliae SP12], encoded by bmp12 (A0A1S6M1N0)
   enzyme: p-hydroxybenzoate hydroxylase [Pseudomonas fluorescens], encoded by pobA (P00438); cofactors: FAD; inhibited by 4-hydroxybenzaldehyde (competitive), 4-coumarate (competitive), chloride, iodide, 4-aminobenzoate (competitive)
26. oxygen + protocatechuate => 2 H+ + 3-carboxy-cis,cis-muconate (EC 1.13.11.3; PROTOCATECHUATE-34-DIOXYGENASE-RXN)
   enzyme: protocatechuate:oxygen 3,4-oxidoreductase [Pseudomonas putida], encoded by pcaH (P00437) + pcaG (P00436); cofactors: Fe3+; inhibited by chloride (competitive), acetate (competitive), fluoride (competitive), iodide (competitive)
   enzyme: protocatechuate 3,4-dioxygenase [Hydrogenophaga intermedia], encoded by pcaG2 (Q93PS1) + pcaH2 (Q93PS2)
27. H+ + 3-carboxy-cis,cis-muconate => (2-carboxy-2,5-dihydro-5-oxofuran-2-yl)-acetate (EC 5.5.1.2; 5.5.1.2-RXN)
   enzyme: 3-carboxymuconate cycloisomerase [Pseudomonas putida], encoded by pcaB (P32427); inhibited by potassium chloride (competitive), Co2+, Ni2+, Cu2+
   enzyme: 3-carboxymuconate cycloisomerase [Hydrogenophaga intermedia], encoded by pcaB2 (Q2HNY9)
28. H+ + (2-carboxy-2,5-dihydro-5-oxofuran-2-yl)-acetate => CO2 + (4,5-dihydro-5-oxofuran-2-yl)-acetate (EC 4.1.1.44; 4-CARBOXYMUCONOLACTONE-DECARBOXYLASE-RXN)
   enzyme: 4-carboxymuconolactone decarboxylase [Pseudomonas putida], encoded by pcaC (P00881)
29. H2O + (4,5-dihydro-5-oxofuran-2-yl)-acetate => H+ + 3-oxoadipate (EC 3.1.1.24; 3-OXOADIPATE-ENOL-LACTONASE-RXN)
   enzyme: β-ketoadipate enol-lactone hydrolase [Pseudomonas putida], encoded by pcaD (Q88N36)
30. succinyl-CoA + 3-oxoadipate <=> succinate + 3-oxoadipyl-CoA (EC 2.8.3.6; 3-OXOADIPATE-COA-TRANSFERASE-RXN)
   enzyme: β-ketoadipate:succinyl CoA transferase [Pseudomonas putida], encoded by pcaI (Q01103) + pcaJ (P0A102)

Genes (89): ntnM, xylM, xylB, ntnC, xylC, BALDH, AAO4, xylY, xylX, xylZ, benC, benA, benB, xylL, benD, xylE, xylG, praB, praC, cnbG, xylH, cnbF, xylI, praD, nbaG, amnE, xylF, todA, todB, todC1, todC2, todD, tomA4, tomA1, tomA3, tomA5, tomA2, tbuE, todE, tomB, todF, xylJ, mhpD, cnbE, cmtF, todG, ahdF, todH, dmpG, xylK, mhpE, cmtG, todI, adhE, eutE, mhpF, ADH1, dmpF, cmtH, paaJ, pcaF, tbuU, tbuA2, tbuA1, tbuC, tbuV, tbuB, tmoA, tmoB, tmoE, tmoD, tmoC, tmoF, pchF, pchC, mdlD, pchA, pobA, bmp12, pcaH, pcaG, pcaG2, pcaH2, pcaB, pcaB2, pcaC, pcaD, pcaI, pcaJ

Identifier: PWY-5183
Pathway class: Toluene Degradation
Sub-pathways: catechol degradation to 2-hydroxypentadienoate I; protocatechuate degradation II (ortho-cleavage pathway); 3-oxoadipate degradation; benzoate degradation I (aerobic); 2-hydroxypenta-2,4-dienoate degradation; catechol degradation to 2-hydroxypentadienoate II; 4-methylphenol degradation to protocatechuate; toluene degradation to 2-hydroxypentadienoate I (via o-cresol); toluene degradation to benzoate; toluene degradation to 2-hydroxypentadienoate (via toluene-cis-diol)
Expected taxonomic range: Pseudomonadota
Key reactions: toluene 1,2-dioxygenase; toluene 1,2-dioxygenase; toluene monooxygenase; benzoate,NADH:oxygen oxidoreductase (1,2-hydroxylating); catechol 2,3-dioxygenase; catechol 2,3-dioxygenase; toluene monooxygenase; benzoate,NADH:oxygen oxidoreductase (1,2-hydroxylating); catechol 2,3-dioxygenase; catechol 2,3-dioxygenase; catechol 2,3-dioxygenase
